Protein: Cd28 (CD28 antigen)
Organism: Mus musculus
Source: PhosphoSitePlus regulatory sites
Protein type: Cell surface; Membrane protein, integral
UniProt: P31041

Modified sites with a known effect (2):
- Y189 phosphorylation: NRLLQSDyMNMTPRR | function: molecular association, regulation; phosphorylation | process: cell growth, induced; transcription, induced | protein binding: PIK3CB (induced); PIK3CD (induced); PIK3R1 (induced); PIK3CA (induced) | note: induces phosphorylation of ERK and AKT and transcription of IL-2 | PMID 21188463; 24048955; 9973466
- Y207 phosphorylation: TRKPYQPyAPARDFA | function: activity, induced; molecular association, regulation | protein binding: Lck (induced) | note: Y207F mutation severely impaired the ability of CD28 to deliver a co-stimulus for the expression of CD69 and production of IL-2. | PMID 27460989; 9973466
